Possible Homo sapiens genes, matched automatically to the figure's text: CDC42, RAC1, RHOA, RHO

Caption: Formation pathway of cytoskeleton structure by F-actin. Filamentous actin is the major cytoskeletal protein in the cell, and there are three main structures formed by F-actin within a cell: filopodia, lamellipodia, and stress fiber. The Rho GTPases Cdc42, Rac1, RhoA are key elements in the regulation of actin filaments. Cdc42 and Rac1 induce actin polymerization through the WASP/WAVE family members, which are respectively involved in the formation of filopodia and lamellipodia by stimulating the Arp2/3 complex downstream. Stress fiber assembly is predominantly regulated by RhoA in the formin-mediated pathway.
Paper: Hypergravity-induced changes in actin response of breast cancer cells to natural killer cells. Minseon Lee, et al. Sci Rep. 2021;11:7267. PMC8012622, F5
Pathway figure: Formation pathway of cytoskeleton structure by F-actin
